A drug

Properties
- Formula: Fe5874O8752. C11719H18682O9933Na414
- Exact mass: 796400.7474
- Mol weight: 796083.29

Efficacy
- Anti-anemic, Diagnostic aid (contrast medium)

This drug is Ferumoxytol (USAN).
KEGG drug D04177
Also called: Feraheme (TN); Rienso (TN)

Comment
- Treatment of iron deficiency anemia
- Product: D04177<US>

Cross-references
- CAS: 722492-56-0
- PubChem: 47206123
